PRKAB1, protein kinase, AMP-activated, beta 1 non-catalytic subunit (Macaca mulatta)
============================================================

Lipid-related gene in the LIPID MAPS Proteome Database (LMP014688). Gene ID 695737. UniProt F7GTI4.

Alternate names: 5'-AMP-activated protein kinase subunit beta-1;
Map Location: chromosome:11
KEGG pathways: AMPK signaling pathway; Adipocytokine signaling pathway; Circadian rhythm; FoxO signaling pathway; Hypertrophic cardiomyopathy (HCM); Insulin signaling pathway; Non-alcoholic fatty liver disease (NAFLD); Oxytocin signaling pathway
GO function: protein kinase activity (IEA)
GO process: positive regulation of gene expression (IEA)
GO component: nucleus (IEA)
Domains: Association with the SNF1 complex (ASC) domain; Immunoglobulin E-set